alpha-Linolenic acid metabolism

ModelSEED model template for Gram-positive bacteria, version 7. Each reaction is followed by the functional roles that bring it into a model.

NADP + OPC-8:0 <=> NADPH + H+ + 12-OPDA (rxn02441; conditional)
S-Adenosyl-L-methionine + Jasmonate <=> S-Adenosyl-homocysteine + Methyl jasmonate (rxn04012; conditional)
O2 + Linolenate => 9(S)-HPOT (rxn07654; conditional)
9(S)-HPOT <=> H2O + 9,10-EOT (rxn07655; conditional)
9,10-EOT <=> 10-OPDA (rxn07656; gapfilling)
O2 + Linolenate => 13(S)-HPOT (rxn07659; conditional)
13(S)-HPOT <=> H2O + 12,13(S)-EOT (rxn07653; conditional)
12,13(S)-EOT <=> 12-OPDA (rxn02442; conditional)
ATP + CoA + OPC-8:0 => PPi + AMP + OPC8-CoA (rxn07677; conditional)
3-Hydroxy-OPC8-CoA <=> H2O + trans-2-Enoyl-OPC8-CoA (rxn07679; conditional)
FAD + H+ + OPC8-CoA <=> FADH2 + trans-2-Enoyl-OPC8-CoA (rxn07678; conditional)
NAD + 3-Hydroxy-OPC8-CoA <=> NADH + H+ + 3-Oxo-OPC8-CoA (rxn07680; conditional)
Acetyl-CoA + OPC6-CoA => CoA + 3-Oxo-OPC8-CoA (rxn07681; conditional)
3-Hydroxy-OPC6-CoA <=> H2O + trans-2-Enoyl-OPC6-CoA (rxn07683; conditional)
FAD + H+ + OPC6-CoA <=> FADH2 + trans-2-Enoyl-OPC6-CoA (rxn07682; conditional)
NAD + 3-Hydroxy-OPC6-CoA <=> NADH + H+ + 3-Oxo-OPC6-CoA (rxn07684; conditional)
Acetyl-CoA + OPC4-CoA => CoA + 3-Oxo-OPC6-CoA (rxn07685; conditional)
3-Hydroxy-OPC4-CoA <=> H2O + trans-2-Enoyl-OPC4-CoA (rxn07687; conditional)
FAD + H+ + OPC4-CoA <=> FADH2 + trans-2-Enoyl-OPC4-CoA (rxn07686; conditional)
NAD + 3-Hydroxy-OPC4-CoA <=> NADH + H+ + 3-Oxo-OPC4-CoA (rxn07688; conditional)
Acetyl-CoA + (+)-7-Isojasmonic acid CoA => CoA + 3-Oxo-OPC4-CoA (rxn07689; conditional)
H2O + (+)-7-Isojasmonic acid CoA => CoA + 2 H+ + (+)-7-Isojasmonic acid (rxn07692; conditional)
9(S)-HPOT <=> H2O + Colnelenic acid (rxn07657; conditional)
9(S)-HPOT <=> 9-Oxononanoic acid + 3,6-Nonadienal (rxn07658; gapfilling)
13(S)-HPOT <=> 3-Hexenal + 12-Oxo-9(Z)-dodecenoic acid (rxn07660; gapfilling)
12-Oxo-9(Z)-dodecenoic acid <=> Traumatin (rxn07662; conditional)